# Oligodendrogliomas
Organism: Homo sapiens
Source: UniProt tissue, tissue

Members (6):
1. OLIG1, OLIG2, SLITRK1, SLITRK2, SLITRK3, TNN